# FKBP5
Type: protein
Organism: Homo sapiens
Identifier: Q13451
Protein name: Peptidyl-prolyl cis-trans isomerase FKBP5

Targets:
FKBP5 up-regulates Synaptic_plasticity (phenotype) (indirect). PMID 30685540
FKBP5 up-regulates the activity of YY1 (indirect). PMID 34589486
FKBP5 down-regulates NR3C1 by binding. PMID 25790864
FKBP5 increases the expression of CD274 by catalytic activity. PMID 28978117